Copper in an organism that the file does not name
Subsystem of OptFlux repository model iBif452, a genome-scale metabolic model of an organism that the file does not name. It holds 3 reactions and 1 gene.

1. Copper (Cu +1) ABC transporter (periplasm) (CU1abcpp), EC 3.6.3.54
   ATP_C10H16N5O13P3 [cytosol] + H2O_H2O [cytosol] + Cu+_Cu [cytosol] -> ADP_C10H15N5O10P2 [cytosol] + H+ [cytosol] + Phosphate_H3O4P [cytosol] + Cu+_Cu [extraorganism]
   Genes: BIFADO_01789

2. copper (Cu+1) transport via diffusion (extracellular to periplasm) (CUtex)
   Cu+_Cu [boundary] <-> Cu+_Cu [extraorganism]
   Genes: BIFADO_01789

3. copper (Cu+2) transport via diffusion (extracellular to periplasm) (CU2tex)
   Cu2+_Cu [boundary] <-> Cu2+_Cu [extraorganism]
   Genes: BIFADO_01789